A human disease entry

Genes:
- (SPMM) MYH7 (myosin heavy chain 7)
- (SCPNK) DES (desmin)
- (SPM) FHL1 (four and a half LIM domains 1)

Pathways:
- Cytoskeleton in muscle cells (hsa04820)

Networks:
- Cytoskeleton in muscle cells (nt06539)

Name of this disease: Scapuloperoneal myopathy
KEGG disease H00656
Category: Nervous system disease; Musculoskeletal disease

Scapuloperoneal syndrome encompasses a heterogeneous group of neuromuscular disorders all characterized by slowly progressive weakness in the shoulder-girdle and peroneal muscles. Both neurogenic and myopathic scapuloperoneal syndromes exist, the latter being referred to as scapuloperoneal myopathy (SPM). Distinct subtypes of SPM are caused by mutations in the sarcomeric muscle proteins desmin and myosin heavy chain 7. The X-linked dominant form of SPM (XSPM) is caused by mutations in the FHL1 gene.

Parent group:
- Congenital myopathy

Classification:
- Human diseases in ICD-11 classification > 08 Diseases of the nervous system > Diseases of neuromuscular junction or muscle > Primary disorders of muscles > 8C70  Muscular dystrophy
- Pathway-based classification of diseases > Cellular processes > nt06539  Cytoskeleton in muscle cells

Cross-references:
- ICD-11: 8C70.5
- MeSH: C536624
- OMIM: 608358 181400 300695

References:
- Cowling BS et al. Four and a half LIM protein 1 gene mutations cause four distinct human myopathies: a comprehensive review of the clinical, histological and pathological features. Neuromuscul Disord 21:237-51 (2011) PMID:21310615 [description, gene]
- Pegoraro E et al. MYH7 gene mutation in myosin storage myopathy and scapulo-peroneal myopathy. Neuromuscul Disord 17:321-9 (2007) PMID:17336526 [MYH7]
- Walter MC et al. Scapuloperoneal syndrome type Kaeser and a wide phenotypic spectrum of adult-onset, dominant myopathies are associated with the desmin mutation R350P. Brain 130:1485-96 (2007) PMID:17439987 [DES]
- Quinzii CM et al. X-linked dominant scapuloperoneal myopathy is due to a mutation in the gene encoding four-and-a-half-LIM protein 1. Am J Hum Genet 82:208-13 (2008) PMID:18179901 [FHL1]
